N(4)-{beta-D-GlcNAc-(1->2)-alpha-D-Man-(1->3)-beta-D-Man-(1->4)-beta-D-GlcNAc-(1->4)-beta-D-GlcNAc}-asparaginyl-[protein] + UDP-N-acetyl-alpha-D-glucosamine = N(4)-{beta-D-GlcNAc-(1->2)-[beta-D-GlcNAc-(1->4)]-alpha-D-Man-(1->3)-beta-D-Man-(1->4)-beta-D-GlcNAc-(1->4)-beta-D-GlcNAc}-asparaginyl-[protein] + UDP + H(+)
Rhea reaction RHEA:69635

Left side:
- N(4)-{beta-D-GlcNAc-(1->2)-alpha-D-Man-(1->3)-beta-D-Man-(1->4)-beta-D-GlcNAc-(1->4)-beta-D-GlcNAc}-asparaginyl-[protein]: GENERIC:17741; reactive part N(4)-{beta-D-GlcNAc-(1->2)-alpha-D-Man-(1->3)-beta-D-Man-(1->4)-beta-D-GlcNAc-(1->4)-beta-D-GlcNAc}-Asn residue (CHEBI:187882)
- UDP-N-acetyl-alpha-D-glucosamine [UDP-N-acetyl-α-D-glucosamine(2−)]: CHEBI:57705; formula C17H25N3O17P2, charge -2; SMILES CC(=O)N[C@H]1[C@@H](OP(=O)([O-])OP(=O)([O-])OC[C@H]2O[C@@H](n3ccc(=O)[nH]c3=O)[C@H](O)[C@@H]2O)O[C@H](CO)[C@@H](O)[C@@H]1O
Right side:
- N(4)-{beta-D-GlcNAc-(1->2)-[beta-D-GlcNAc-(1->4)]-alpha-D-Man-(1->3)-beta-D-Man-(1->4)-beta-D-GlcNAc-(1->4)-beta-D-GlcNAc}-asparaginyl-[protein]: GENERIC:17742; reactive part N(4)-{beta-D-GlcNAc-(1->2)-[beta-D-GlcNAc-(1->4)]-alpha-D-Man-(1->3)-beta-D-Man-(1->4)-beta-D-GlcNAc-(1->4)-beta-D-GlcNAc}-Asn residue (CHEBI:187883)
- UDP [UDP(3−)]: CHEBI:58223; formula C9H11N2O12P2, charge -3; SMILES O=c1ccn([C@@H]2O[C@H](COP(=O)([O-])OP(=O)([O-])[O-])[C@@H](O)[C@H]2O)c(=O)[nH]1
- H(+) [hydron]: CHEBI:15378; formula H, charge 1; SMILES [H+]
Reaction SMILES (left to right): *N[C@@H](CC(=O)N[C@@H]1O[C@H](CO)[C@@H](O[C@@H]2O[C@H](CO)[C@@H](O[C@@H]3O[C@H](CO)[C@@H](O)[C@H](O[C@H]4O[C@H](CO)[C@@H](O)[C@H](O)[C@@H]4O[C@@H]4O[C@H](CO)[C@@H](O)[C@H](O)[C@H]4NC(C)=O)[C@@H]3O)[C@H](O)[C@H]2NC(C)=O)[C@H](O)[C@H]1NC(C)=O)C(*)=O.CC(=O)N[C@H]1[C@@H](OP(=O)([O-])OP(=O)([O-])OC[C@H]2O[C@@H](N3C=CC(=O)NC3=O)[C@H](O)[C@@H]2O)O[C@H](CO)[C@@H](O)[C@@H]1O>>*N[C@@H](CC(=O)N[C@@H]1O[C@H](CO)[C@@H](O[C@@H]2O[C@H](CO)[C@@H](O[C@@H]3O[C@H](CO)[C@@H](O)[C@H](O[C@H]4O[C@H](CO)[C@@H](O[C@@H]5O[C@H](CO)[C@@H](O)[C@H](O)[C@H]5NC(C)=O)[C@H](O)[C@@H]4O[C@@H]4O[C@H](CO)[C@@H](O)[C@H](O)[C@H]4NC(C)=O)[C@@H]3O)[C@H](O)[C@H]2NC(C)=O)[C@H](O)[C@H]1NC(C)=O)C(*)=O.O=C1C=CN([C@@H]2O[C@H](COP(=O)([O-])OP(=O)([O-])[O-])[C@@H](O)[C@H]2O)C(=O)N1.[H+]
Status: approved, chemically balanced.

Enzymes curated in Swiss-Prot (12 proteins, 10 organisms):
- Homo sapiens (Human): MGAT4A, Alpha-1,3-mannosyl-glycoprotein 4-beta-N-acetylglucosaminyltransferase A (Q9UM21; physiological direction left-to-right; experimental; PMID:17006639); MGAT4B, Alpha-1,3-mannosyl-glycoprotein 4-beta-N-acetylglucosaminyltransferase B (Q9UQ53; physiological direction left-to-right; experimental; PMID:17006639)
- Bos taurus (Bovine): MGAT4A, Alpha-1,3-mannosyl-glycoprotein 4-beta-N-acetylglucosaminyltransferase A (O77836; physiological direction left-to-right; by similarity)
- Danio rerio (Zebrafish) (Brachydanio rerio): mgat4bQ9UQ53, Alpha-1,3-mannosyl-glycoprotein 4-beta-N-acetylglucosaminyltransferase B (Q6GMK0; physiological direction left-to-right; by similarity)
- Gallus gallus (Chicken): MGAT4A, Alpha-1,3-mannosyl-glycoprotein 4-beta-N-acetylglucosaminyltransferase A (Q5F407; physiological direction left-to-right; by similarity)
- Macaca fascicularis (Crab-eating macaque) (Cynomolgus monkey): MGAT4A, Alpha-1,3-mannosyl-glycoprotein 4-beta-N-acetylglucosaminyltransferase A (Q4R854; physiological direction left-to-right; by similarity)
- Mus musculus (Mouse): Mgat4b, Alpha-1,3-mannosyl-glycoprotein 4-beta-N-acetylglucosaminyltransferase B (Q812F8; physiological direction left-to-right; by similarity); Mgat4a, Alpha-1,3-mannosyl-glycoprotein 4-beta-N-acetylglucosaminyltransferase A (Q812G0; physiological direction left-to-right; by similarity)
- Pongo abelii (Sumatran orangutan) (Pongo pygmaeus abelii): MGAT4A, Alpha-1,3-mannosyl-glycoprotein 4-beta-N-acetylglucosaminyltransferase A (Q5REP8; physiological direction left-to-right; by similarity)
- Rattus norvegicus (Rat): Mgat4a, Alpha-1,3-mannosyl-glycoprotein 4-beta-N-acetylglucosaminyltransferase A (Q5M854; physiological direction left-to-right; by similarity)
- Xenopus laevis (African clawed frog): mgat4a, Alpha-1,3-mannosyl-glycoprotein 4-beta-N-acetylglucosaminyltransferase A (Q6GQI7; physiological direction left-to-right; by similarity)
- Xenopus tropicalis (Western clawed frog) (Silurana tropicalis): mgat4a, Alpha-1,3-mannosyl-glycoprotein 4-beta-N-acetylglucosaminyltransferase A (A4IID1; physiological direction left-to-right; by similarity)

Literature: PMID:17006639
